Text mining of the figure suggests these Homo sapiens genes: AQP4, NFKB1, IKBKG, ESR1, ERAL1, NFKBIA, PIK3CA, PIK3CB, PIK3CD, PIK3CG, PIK3R3, PIK3R4, PIK3R5, PIK3R6, PIK3R1, PIK3R2

Caption: Low estrogen levels result in the loss of ERα-mediated anti-inflammatory signaling. This enables activation of the canonical NF-κB pathway upon the binding of proinflammatory cytokines to their receptors. This, in turn, triggers activation of the IKK complex, composed of IKKα, IKKβ, and NEMO (IKKγ), which phosphorylates IκB-α, marking it for ubiquitin-mediated proteasomal degradation. This degradation releases NF-κB dimers (primarily p50/p65), enabling their nuclear translocation and transcriptional activation of proinflammatory genes. Elevated proinflammatory cytokine production subsequently causes mislocalization of AQP4 away from astrocytic endfeet, impairing glymphatic clearance and promoting the accumulation of toxic proteins such as amyloid-β. This accumulation further amplifies proinflammatory cytokine levels, perpetuating a vicious cycle of neuroinflammation and disrupted protein clearance
Paper: Gonadal hormones and aquaporin-4: Preclinical insights into glymphatic regulation and amyloid clearance. Muhammed Zahid Sahin, et al. J Alzheimers Dis. 2025 Nov;108(2). PMC12614391, F3
Pathway figure: Low estrogen levels result in the loss of ERAlpha-mediated anti-inflammatory signaling
